ift52 (ZFIN:ZDB-GENE-040614-3)
Organism: Danio rerio
Type: Gene Ontology causal activity model

Annotated activities:
- ift52 acts causally upstream of or within cilium assembly [PMID 31042281]
- ift52 acts causally upstream of or within intraciliary transport [PMID 15182712]
Other statements:
- ift52 (located in axoneme) [PMID 18304522]
- ift52 (located in ciliary basal body) [PMID 18304522]